Functional brain defects in a mouse model of a chromosomal t(1;11) translocation that disrupts DISC1 and confers increased risk of psychiatric illness
Functional brain defects in a mouse model of a chromosomal t(1;11) translocation that disrupts DISC1 and confers increased risk of psychiatric illness. Marion Bonneau, et al. Transl Psychiatry. 2021;11:135. PMC7895946, F3

a Canonical pathway predictions for putative schizophrenia risk genes, and for orthologues of putative schizophrenia and depression risk genes that are dysregulated at the whole-gene and exon-level, as identified using DESeq2 + DEXSeq data. b, c Altered schizophrenia risk gene orthologue expression in the ‘Synaptic long-term depression’ and ‘CREB signalling in neurons’ canonical pathways, respectively. Double outlines indicate protein complexes and classes, the components of which can be found in Supplementary Table . To provide additional information, genes encoding ionotropic glutamate receptor δ subunits (Grid), AMPA receptor subunits (AMPAR), voltage-gated calcium channel subunits (VGCC), calcium channels (CaCh), ionotropic glutamate receptor subunits (iGLUR) and structural synaptic components have been added to the pathways using the IPA ‘Build’ tool. *Genes identified by DEXSeq; red, dysregulated putative schizophrenia risk gene orthologue.
